Ortholog: myosin-binding protein C, cardiac-type
KEGG ortholog K12568
Symbol: MYBPC3

Pathways
Cytoskeleton in muscle cells (map04820)
Hypertrophic cardiomyopathy (map05410)
Dilated cardiomyopathy (map05414)

Diseases
Hypertrophic cardiomyopathy (H00292)
Dilated cardiomyopathy (H00294)
Left ventricular noncompaction (H01216)

Genes in model organisms
Homo sapiens (human): MYBPC3
Mus musculus (house mouse): Mybpc3
Rattus norvegicus (rat): Mybpc3
Danio rerio (zebrafish): mybpc3

References
Gautel M et al. Phosphorylation switches specific for the cardiac isoform of myosin binding protein-C: a modulator of cardiac contraction? EMBO J 14:1952-60 (1995) PMID:7744002
Carrier L et al. Organization and sequence of human cardiac myosin binding protein C gene (MYBPC3) and identification of mutations predicted to produce truncated proteins in familial hypertrophic cardiomyopathy. Circ Res 80:427-34 (1997) PMID:9048664
